Possible Homo sapiens genes, matched automatically to the figure's text: PCNA, SRS2, RAD51, RAD52

Caption: Anti-recombination and anti-crossover activities of Srs2 during replication and HR mediated DSB repair. (A) Accumulation of single-stranded DNA at stalled replication forks can lead to Rad51 filament assembling and Rad51-catalyzed recombination events. PCNA, when sumoylated, actively recruits Srs2 helicase to turn over Rad51 filaments and suppress salvage recombination events. (B) Double-strand breaks (DSBs) can be repaired by HR, which is initiated by the generation of 3΄ single-stranded DNA through DNA end resection. RPA, the single-stranded DNA-binding protein loaded during DNA end resection, is replaced by Rad51, a reaction facilitated by mediator activities from Rad52 and Rad55-Rad57. Rad51 is able to catalyzed strand invasion when Rad54 is present. In its absence, the Rad51 filament may become toxic and requires strippase activity from Srs2 for its turnover, so that alternative repair mechanisms can be employed. Upon successful strand invasion, the invaded 3΄ end is extended by repair DNA synthesis to recover the missing genetic information based on the available homologous template. The resulting intermediates may be processed through SDSA pathway where the invading strand is displaced and annealed to the opposite 3΄ end of the break followed by gap filling. Multiple lines of genetic evidence suggest Srs2 plays a key role in SDSA pathway.
Paper: Multifunctional roles of Saccharomyces cerevisiae Srs2 protein in replication, recombination and repair. Hengyao Niu, et al. FEMS Yeast Res. 2017 Mar;17(2):fow111. PMC5399913, F3
Pathway figure: Anti-recombination and anti-crossover activities of Srs2 during replication and HR mediated DSB repair
